Pathway figure: Critical Role of MetR/MetB/MetC/MetX in Cysteine and Methionine Metabolism, Fungal Development, and Virulence of Alternaria alternata
Paper: Critical Role of MetR/MetB/MetC/MetX in Cysteine and Methionine Metabolism, Fungal Development, and Virulence of Alternaria alternata. Yunpeng Gai, et al. Appl Environ Microbiol. 2021 Feb;87(4):e01911-20. PMC7851696, F1
Text mining of the figure suggests these Homo sapiens genes: CBS, HLA-DRB1, CBL, BHMT2, GPX3

Caption: Proposed regulatory network of sulfur uptake, methionine biosynthesis pathway, and fungal antioxidant system that involves NADPH oxidase (NOX), YAP1, HOG1, SKN7, GPx3, GLR1, TRR1, and TSA1 in Alternaria alternata. CGS represents cystathionine gamma-synthase encoded by the MetB gene (GenBank accession no. MN812273). CBL represents cysteine S-conjugate beta-lyase (KEGG accession no. K01760) encoded by the MetC gene (MN812274). HOA represents homoserine O-acetyltransferase (KEGG accession no. K00641) encoded by the MetX gene (MN812275). The superoxide (O2−) produced by NADPH oxidase can be converted to H2O2 in a reaction catalyzed by superoxide dismutase (SOD). GPx3 and glutathione reductase (GLR1) can detoxify H2O2 in the glutathione cycling between reduced glutathione (GSH) and oxidized glutathione (GSSG). TSA1 and thioredoxin reductase (TRR1) can detoxify H2O2 in the thioredoxin cycling between reduced thioredoxin (TRX[red]) and oxidized thioredoxin (TRX[ox]).
